HIST1H2BC: innate immunity interactions
Curated in InnateDB. Organism: Homo sapiens.

- Complex of 103 interactors (physical association). anti bait coimmunoprecipitation, peripheral blood, PMID 22278372
- HIST1H2BC interacts with CREB1 (physical association; HIST1H2BC dna). chromatin immunoprecipitation array, lymphocyte, chronic myeloid leukemia cell line, PMID 18160048